TRPM2 (transient receptor potential cation channel, subfamily M, member 2)
Signalling relations curated in SPIKE. Organism: Homo sapiens.

- Upstream: TP53 inhibits (-) TRPM2 by transcription regulation [Riley 2008, PMID 18431400]